# Dexchlorpheniramine H1-Antihistamine Blood Vessel Constriction Action Pathway (SMP0175010)

Organism: Homo sapiens
Category: Metabolite Pathway / Drug Action

## Proteins
Protein kinase C alpha type (PRKCA, P17252); Histamine H1 receptor (HRH1, P35367); Nitric oxide synthase, endothelial (NOS3, P29474); Voltage-dependent P/Q-type calcium channel subunit alpha-1A (CACNA1A, O00555); Voltage-dependent L-type calcium channel subunit beta-1 (CACNB1, Q02641); Voltage-dependent calcium channel subunit alpha-2/delta-2 (CACNA2D2, Q9NY47); Inositol 1,4,5-trisphosphate receptor type 1 (ITPR1, Q14643); Myosin light chain 3 (MYL3, P08590); Calmodulin-1 (CALM1, P0DP23); Myosin light chain kinase, smooth muscle (MYLK, Q15746); Phospholipase; Calmodulin

## Genes in the diagram
GNAQ, PLCB1, PPP1CB

## Compounds and other labels in the diagram
Activation; Calcium; Citrulline; Dexchlorpheniramine; diacylglycerol; FAD; Flavin Mononucleotide; Histamine; Hydrogen Ion; Inhibition; Inositol 1,4,5-trisphosphate; L-Arginine; Magnesium; Manganese; NADP; NADPH; Nitric oxide; Oxygen; Phosphatidylinositol 4,5-bisphosphate; Protein; Tetrahydrobiopterin; Water

## Summary
Clemastine is an H1-antihistamine. H1-antihistamines interfere with the agonist action of histamine at the H1 receptor and are administered to attenuate inflammatory process in order to treat conditions such as allergic rhinitis, allergic conjunctivitis, and urticaria. H1-antihistamines act on H1 receptors in T-cells to inhibit the immune response, in blood vessels to constrict dilated blood vessels, and in smooth muscles of lungs and intestines to relax those muscles. Allergies causes blood vessel dilation which causes swelling (edema) and fluid leakage. Clemastine inhibits the H1 histamine receptor on blood vessel endothelial cells. This normally activates the Gq signalling cascade which activates phospholipase C which catalyzes the production of Inositol 1,4,5-trisphosphate (IP3) and Diacylglycerol (DAG). Because of the inhibition, IP3 doesn't activate the release of calcium from the sarcoplasmic reticulum, and DAG doesn't activate the release of calcium into the cytosol of the endothelial cell. This causes a low concentration of calcium in the cytosol, and it, therefore, cannot bind to calmodulin. Calcium bound calmodulin is required for the activation of the calmodulin-binding domain of nitric oxide synthase. The inhibition of nitric oxide synthesis prevents the activation of myosin light chain phosphatase. This causes an accumulation of myosin light chain-phosphate which causes the muscle to contract and the blood vessel to constrict, decreasing the swelling and fluid leakage from the blood vessels caused by allergens.

## References
PMID 22035879, PMID 7913608, PMID 2174351, PMID 11752352, PMID 2890562, PMID 6701456, PMID 1678430, PMID 4074605, PMID 6449094, PMID 29126136, PMID 6385987, PMID 7925473, PMID 12508121, PMID 3417683, PMID 3357795, PMID 2789520, PMID 11118617